Ganglioside GM2(d18:0)
======================

SwissLipids class SLM:000758546.
Synonyms: N-acetyl-beta-D-galactosaminyl-(1->4)-[N-acetyl-alpha-neuraminosyl-(2->3)]-beta-D-galactosyl-(1->4)-beta-D-glucosyl-(1<->1')-ceramide(d18:0)(1-)
Parent class: Ganglioside GM2
Formula: C50H87N3O26R
SMILES: [C@@]1(O[C@H]2[C@H]([C@H](O[C@H]([C@@H]2O)O[C@@H]3[C@H](O[C@@H](OC[C@@H]([C@@H](CCCCCCCCCCCCCCC)O)NC(=O)*)[C@@H]([C@H]3O)O)CO)CO)O[C@H]4[C@@H]([C@H]([C@@H](O)[C@H](O4)CO)O)NC(C)=O)(O[C@H]([C@H](NC(=O)C)[C@H](C1)O)[C@@H]([C@H](O)CO)O)C([O-])=O
ChEBI: CHEBI:141682
Lipid structures in the class: 85